A drug

[Properties]
* Formula: C6476H10006N1726O2028S50
* Exact mass: 146001.8934
* Mol weight: 146092.43
* Type: Peptide Monoclonal antibody
* Sequence: (Heavy chain) QVQLVQSGAE VKKPGASVKV SCKASGYTFT NYGMNWVRQA PGQGLKWMGW INTYTGEPTY ADAFKGRVTM TRDTSISTAY MELSRLRSDD TAVYYCARDY GDYGMDYWGQ GTTVTVSSAS TKGPSVFPLA PSSKSTSGGT AALGCLVKDY FPEPVTVSWN SGALTSGVHT FPAVLQSSGL YSLSSVVTVP SSSLGTQTYI CNVNHKPSNT KVDKKVEPKS CDKTHTCPPC PAPELLGGPS VFLFPPKPKD TLMISRTPEV TCVVVDVSHE DPEVKFNWYV DGVEVHNAKT KPREEQYNST YRVVSVLTVL HQDWLNGKEY KCKVSNKALP APIEKTISKA KGQPREPQVY TLPPSRDELT KNQVSLTCLV KGFYPSDIAV EWESNGQPEN NYKTTPPVLD SDGSFFLYSK LTVDKSRWQQ GNVFSCSVMH EALHNHYTQK SLSLSPGK (Light chain) DIVMTQSPDS LAVSLGERAT INCRASKSVS TSGYSFMHWY QQKPGQPPKL LIYLASNLES GVPDRFSGSG SGTDFTLTIS SLQAEDVAVY YCQHSREVPW TFGQGTKVEI KRTVAAPSVF IFPPSDEQLK SGTASVVCL NNFYPREAKV QWKVDNALQS GNSQESVTEQ DSKDSTYSLS STLTLSKADY EKHKVYACEV THQGLSSPVT KSFNRGEC (Disulfide bridge: H22-H96, H145-H201, H221-L218, H227-H'227, H230-H'230, H262-H322, H368-H426, H'22-H'96, H'145-H'201, H'221-L'218, H'262-H'322,H'368-H'426, L23-L92, H138-L198, L'23-L'92, L'138-L'198)

[Efficacy]
* Antineoplastic, Anti-CD70 antibody

[Targets]
* TNFSF7 (CD70)

[Pathways of the targets]
* Cytokine-cytokine receptor interaction (hsa04060)

The drug described above: Vorsetuzumab (USAN/INN)
KEGG drug D10342

[Classification]
* Target-based classification of drugs > Signaling molecules and receptors > Cytokines > Tumor necrosis factors > TNFSF7 (CD70)

[Cross-references]
* CAS: 1165740-62-4
* PubChem: 172232436
